MNXR143159: H7 mannosyltransferase, endoplasmic reticulum

Reaction: Dolichol phosphate, human liver homolog (MNXM145597) + 10 ({[(mannosyl),(phosphoethanolaminyl)]-dimannosyl},{phosphoethanolaminyl})-mannosyl-glucosaminyl-acylphosphatidylinositol (M4B) (MNXM6024) = Dolichyl phosphate D-mannose, human liver homolog (MNXM145684) + 10 (phosphoethanolaminyl-dimannosyl),(phosphoethanolaminyl)-mannosyl-glucosaminyl-acylphosphatidylinositol (H7) (MNXM5386)
Not balanced or not checked.
Compounds:
- Dolichol phosphate, human liver homolog (MNXM145597; biggM:dolp__L)
- ({[(mannosyl),(phosphoethanolaminyl)]-dimannosyl},{phosphoethanolaminyl})-mannosyl-glucosaminyl-acylphosphatidylinositol (M4B) (MNXM6024; biggM:mem2emgacpail_hs)
- Dolichyl phosphate D-mannose, human liver homolog (MNXM145684; biggM:dolmanp__L)
- (phosphoethanolaminyl-dimannosyl),(phosphoethanolaminyl)-mannosyl-glucosaminyl-acylphosphatidylinositol (H7) (MNXM5386; biggM:em2emgacpail_hs)

The same reaction in each source database:
- BiGG H7MTer_L (H7 mannosyltransferase, endoplasmic reticulum): H+ + 0.1 Dolichol phosphate, human liver homolog + ({[(mannosyl),(phosphoethanolaminyl)]-dimannosyl},{phosphoethanolaminyl})-mannosyl-glucosaminyl-acylphosphatidylinositol (M4B) = 0.1 Dolichyl phosphate D-mannose, human liver homolog + (phosphoethanolaminyl-dimannosyl),(phosphoethanolaminyl)-mannosyl-glucosaminyl-acylphosphatidylinositol (H7)
